Search TCDB: (Transporter Classification Database)
==================================================

(?)
Home
Contents
Superfamilies
TC-System
HELP
TCDB is operated by the
Saier Lab Bioinformatics Group
View All Superfamilies
Viroporin-1 Superfamily
1.A.92
-
The Reovirus Viroporin VP10 (RVP10) Family
1.A.93
-
The Bluetongue Virus Non-Structural Protein 3 Viroporin (NS3) Family
1.A.94
-
The Rotavirus Non-structural Glycoprotein 4 Viroporin (NSP4) Family